chalcone 2'-O-glucoside biosynthesis (MetaCyc pathway; reactions matched in BKMS-react)

1. Naringenin chalcone + UDP-glucose <=> Phlorizin chalcone + UDP
   enzyme:  (EC 2.4.1)
   note: chalcone 2'-O-glucosyltransferase; natural substrates
   ids: KEGG R08013; MetaCyc RXN-8283
Gene names in square brackets are Swiss-Prot proteins with that EC number.